Tetrahydrofolate interconversion in Rhizobium meliloti (strain 1021) (Ensifer meliloti) (Sinorhizobium meliloti)

Class: One-carbon metabolism

Member: Formate--tetrahydrofolate ligase, gene fhs (R02390), UniProt Q92N42, EC 6.3.4.3
  (6S)-5,6,7,8-tetrahydrofolate + formate + ATP = (6R)-10-formyltetrahydrofolate + ADP + phosphate [RHEA:20221]
  Evidence for the pathway: by sequence model
Member: Bifunctional protein FolD 1, gene folD1 (R00081), UniProt Q92T88, EC 1.5.1.5, 3.5.4.9
  (6R)-5,10-methylene-5,6,7,8-tetrahydrofolate + NADP(+) = (6R)-5,10-methenyltetrahydrofolate + NADPH [RHEA:22812]
  (6R)-5,10-methenyltetrahydrofolate + H2O = (6R)-10-formyltetrahydrofolate + H(+) [RHEA:23700]
  Evidence for the pathway: by sequence model
Member: Bifunctional protein FolD 2, gene folD2 (R00693), UniProt Q92RY3, EC 1.5.1.5, 3.5.4.9
  (6R)-5,10-methylene-5,6,7,8-tetrahydrofolate + NADP(+) = (6R)-5,10-methenyltetrahydrofolate + NADPH [RHEA:22812]
  (6R)-5,10-methenyltetrahydrofolate + H2O = (6R)-10-formyltetrahydrofolate + H(+) [RHEA:23700]
  Function: Catalyzes the oxidation of 5,10-methylenetetrahydrofolate to 5,10-methenyltetrahydrofolate and then the hydrolysis of 5,10-methenyltetrahydrofolate to 10-formyltetrahydrofolate.
  Evidence for the pathway: by sequence model
Member: Serine hydroxymethyltransferase 1, gene glyA1 (R01208), UniProt Q92QU6, EC 2.1.2.1
  (6R)-5,10-methylene-5,6,7,8-tetrahydrofolate + glycine + H2O = (6S)-5,6,7,8-tetrahydrofolate + L-serine [RHEA:15481]
  Cofactors: pyridoxal 5'-phosphate
  Location: Cytoplasm
  Evidence for the pathway: by sequence model
Member: Serine hydroxymethyltransferase 2, gene glyA2 (RA1163), UniProt Q92XS8, EC 2.1.2.1
  (6R)-5,10-methylene-5,6,7,8-tetrahydrofolate + glycine + H2O = (6S)-5,6,7,8-tetrahydrofolate + L-serine [RHEA:15481]
  Cofactors: pyridoxal 5'-phosphate
  Location: Cytoplasm
  Evidence for the pathway: by sequence model
